MNXR160592: Poly 3 hydroxyalkanoate depolymerase C50

Reaction: C50 Medium chain length aliphatic Polyhydroxyalkanoate + H2O = Pre existent Polyhydroxyalkanoate granule + (3R)-3-hydroxypentanoate
Not balanced or not checked.

The same reaction in each source database:
- BiGG PHADPC50 (Poly 3 hydroxyalkanoate depolymerase C50): H+ + Pre existent Polyhydroxyalkanoate granule + 3 Hydroxypentanoic acid = H2O H2O + C50 Medium chain length aliphatic Polyhydroxyalkanoate
